Caption: The mechanisms of autophagy in MM cells induced by NVP-BEZ235. The FoxO3a is regulated by the PI3K/Akt signaling pathway and directs an autophagy program in MM cells after the treatment of NVP-BEZ235. NVP-BEZ235 induced autophagy through the mTOR2-Akt-FOXO3a-BNIP3 pathway in MM cells.
Paper: NVP-BEZ235-induced autophagy as a potential therapeutic approach for multiple myeloma. Yongyong Ma, et al. Am J Transl Res. 2019;11(1):87-105. PMC6357299, Figure 9
Pathway figure: The mechanisms of autophagy in MM cells induced by NVP-BEZ235
